MNXR95211: Acetaldehyde condensation

Reaction: (R)-acetoin (MNXM664) = 2 acetaldehyde (MNXM75)
Mass and charge balanced.
Compounds:
- (R)-acetoin (MNXM664; chebi:15686), C4H8O2, charge 0, SMILES CC(=O)[C@@H](C)O
- acetaldehyde (MNXM75; chebi:15343), C2H4O, charge 0, SMILES CC=O

The same reaction in each source database:
- BiGG ACALDCD (Acetaldehyde condensation): R  Acetoin C4H8O2 = 2 Acetaldehyde
